Schematic overview of the PDGF pathway
Angiogenesis-Related Pathways in the Pathogenesis of Ovarian Cancer. Nikos G. Gavalas, et al. Int J Mol Sci. 2013 Aug;14(8):15885-15909. PMC3759892, F3

Possible Homo sapiens genes, matched automatically to the figure's text: PDGFA, PDGFB, PDGFC, PDGFD, PDGFRB, PDGFRA, ZHX2, ARAF, BRAF, RAF1, PIK3CA, PIK3CB, PIK3CD, PIK3CG, PIK3R3, PIK3R4, PIK3R5, PIK3R6, PIK3R1, PIK3R2, PRRT2, PRKCA, PRKCB, PRKCD, PRKCE, PRKCG, PRKCH, PRKCI, PRKCQ, PRKCZ, PRKD3, MAP3K14, MAP4K4, EPHB2, MAPK1, MAPK3
